Menaquinone-specific isochorismate synthase (menF, b2265, UniProt P38051); also called Isochorismate mutase

Organism: Escherichia coli K-12 MG1655
EC: 5.4.4.2
General function: Involved in biosynthetic process
Specific function: Chorismate = isochorismate

Pathways
Biosynthesis of siderophore group nonribosomal peptides (PW000760); Biosynthesis of siderophore group nonribosomal peptides (ec01053); Metabolic pathways (eco01100); Ubiquinone and other terpenoid-quinone biosynthesis (ec00130)

Metabolites
Chorismate; Isochorismate

Gene Ontology
Function: catalytic activity; intramolecular transferase activity; intramolecular transferase activity, transferring hydroxy groups; isochorismate synthase activity; isomerase activity
Process: biosynthetic process; metabolic process

References
PMID 9278503, PMID 7984428, PMID 8764478, PMID 16738553, PMID 8549818, PMID 2666397, PMID 9205837